EC 4.2.1.46: dTDP-glucose 4,6-dehydratase (BRENDA) (part 2 of 2)
Reaction: dTDP-alpha-D-glucose = dTDP-4-dehydro-6-deoxy-alpha-D-glucose + H2O

Sohng, J.K.; Noh, H.R.; Lee, O.H.; Kim, S.J.; Han, J.M.; Nam, S.K.; Yoo, J.C. Function of lysine-148 in dTDP-D-glucose 4,6-dehydratase from Streptomyces antibioticus Tue99 (2002), J. Microbiol. Biotechnol., 12, 217-221.
Organisms: Streptomyces antibioticus, Streptomyces antibioticus Tue99
Protein: Tue99 [Streptomyces antibioticus, Streptomyces antibioticus Tue99]
Substrates and products: dTDP-glucose -> dTDP-4-dehydro-6-deoxy-D-glucose + H2O [Streptomyces antibioticus, Streptomyces antibioticus Tue99]
Cofactors: NAD+ (required as coenzyme, Lys138 does not play a role in the NAD-binding) [Streptomyces antibioticus]
Subunits: Lys148 is involved in folding of the enzyme [Streptomyces antibioticus]
Names used: TDPDH [Streptomyces antibioticus]

Yoo, J.C.; Han, J.M.; Sohng, J.K. Expression of orf7(oxi III) as dTDP-glucose 4,6-dehydratase gene cloned from Streptomyces antibioticus Tu99 and biochemical characteristics of expressed protein (1999), J. Microbiol. Biotechnol., 9, 206-212.
Organisms: Streptomyces antibioticus, Streptomyces antibioticus Tu99
Protein: Tu99 [Streptomyces antibioticus, Streptomyces antibioticus Tu99]
Substrates and products: dTDP-glucose -> dTDP-4-dehydro-6-deoxy-D-glucose + H2O [Streptomyces antibioticus, Streptomyces antibioticus Tu99]
Cofactors: NAD+ (coenzyme is tightly bound to the protein) [Streptomyces antibioticus]
Inhibitors (-): dTDP [Streptomyces antibioticus]; dTTP [Streptomyces antibioticus]
Subunits: dimer (2 * 38000, SDS-PAGE) [Streptomyces antibioticus]
Molecular weight: 38000 Da (2 * 38000, SDS-PAGE) [Streptomyces antibioticus]
Cloning: expression in Escherichia coli BL21 [Streptomyces antibioticus]
Purification: recombinant enzyme [Streptomyces antibioticus]

Allard, S.T.; Giraud, M.F.; Whitfield, C.; Graninger, M.; Messner, P.; Naismith, J.H. The crystal structure of dTDP-D-glucose 4,6-dehydratase (RmlB) from Salmonella enterica serovar typhimurium, the second enzyme in the dTDP-l-rhamnose pathway (2001), J. Mol. Biol., 307, 283-295.
Organisms: Salmonella enterica
Protein: serovar typhimurium
Natural substrates and products: dTDP-glucose -> dTDP-4-dehydro-6-deoxy-D-glucose + H2O
Substrates and products: dTDP-glucose -> dTDP-4-dehydro-6-deoxy-D-glucose + H2O (second enzyme in the dTDP-L-rhamnose pathway)
Cofactors: NAD+
Subunits: the enzyme functions as a homodimer with monomer association occuring principally through hydrophobic interactions via a four-helix bundle
Crystal structure: structure determined to 2.47 A resolution with its cofactor NAD+ bound, sitting drop method
Names used: RmlB

Du, Y.; Li, T.; Wang, Y.G.; Xia, H. Identification and functional analysis of dTDP-glucose-4,6-dehydratase gene and its linked gene cluster in an aminoglycoside antibiotics producer of Streptomyces tenebrarius H6 (2004), Curr. Microbiol., 49, 99-107.
Organisms: Streptoalloteichus tenebrarius
Natural substrates and products: enzyme of the 6-deoxyhexose biosynthetic pathway, that is also present in the aminoglycoside antibiotic biosynthetic pathway
Application: analysis (the highly conserved sequence of the dTDP-glucose-4,6-dehydratase gene is used to explore the Streptomyces tenebrarius H6 tabromycin/kanamycin biosynthetic gene cluster)

Pfoestl, A.; Zayni, S.; Hofinger, A.; Kosma, P.; Schaeffer, C.; Messner, P. Biosynthesis of dTDP-3-acetamido-3,6-dideoxy-alpha -D-glucose (2008), Biochem. J., 410, 187-194.
Organisms: Thermoanaerobacterium thermosaccharolyticum, Thermoanaerobacterium thermosaccharolyticum E207-71
Protein: rmlB (Q6TFC2) (rmlB gene; E207-71) [Thermoanaerobacterium thermosaccharolyticum, Thermoanaerobacterium thermosaccharolyticum E207-71]
Natural substrates and products: dTDP-glucose -> dTDP-4-dehydro-6-deoxy-D-glucose + H2O (involved in initial steps of glycan biosynthesis of bacterial cell surface layer (S-layer)) [Thermoanaerobacterium thermosaccharolyticum, Thermoanaerobacterium thermosaccharolyticum E207-71]
Specific activity: involved in initial steps of biosynthesis of the S-layer glycan component dTDP-3-acetamido-3,6-dideoxy-alpha-D-glucose (Quip3NAc), chromosomal organization shown, gene homologues in Gram-negative as well as in antibiotic-producing Gram-positive bacteria, also key enzyme in the biosynthetic pathway of dTDP-beta-L-rhamnose, biosynthesis pathway may also be valid for LPS (lipopolysaccharide) O-antigen structures and antibiotic precursors [Thermoanaerobacterium thermosaccharolyticum]
Cloning: expressed in Escherichia coli BL21(DE3) and DH5alpha [Thermoanaerobacterium thermosaccharolyticum]
Purification: gel filtration, SDS-PAGE [Thermoanaerobacterium thermosaccharolyticum]
Names used: RmlB [Thermoanaerobacterium thermosaccharolyticum]

Singh, B.; Lee, C.B.; Sohng, J.K. Precursor for biosynthesis of sugar moiety of doxorubicin depends on rhamnose biosynthetic pathway in Streptomyces peucetius ATCC 27952 (2010), Appl. Microbiol. Biotechnol., 85, 1565-1574.
Organisms: Streptomyces peucetius
Protein: C5J046 (ATCC 27952)
Substrates and products: dTDP-glucose -> dTDP-4-dehydro-6-deoxy-D-glucose + H2O (enzyme consists of a C-terminal sugar-nucleotide binding domain and an N-terminal NAD+ cofactor-binding domain)
Cofactors: NAD+ (enzyme consists of an N-terminal NAD+ cofactor-binding domain and a C-terminal sugar-nucleotide binding domain)
Metals and ions: Mg2+
Function: malfunction (inactivation of rmbB abolishes the production of doxorubicin while complementation of the same gene in an rmbB knockout mutant restores the doxorubicin production); physiological function (rmbB provides dTDP-4-dehydro-6-deoxy-D-glucose as a nucleotide sugar precursor for the biosynthesis of doxorubicin)
Molecular weight: 36500 Da (sequence analysis); 54000 Da (recombinant enzyme)
Cloning: PCR product cloned into pET-32a(+) to construct pDH32 and transformed into Escherichia coli BL21 (DE3) to give pDH32BL for protein expression. PCR product cloned into EcoRI/HindIII of pIBR25 to construct a recombinant vector, pDHC25. The vector pDHC25 subsequently transformed into the rmbB-knockout mutant of Streptomyces peucetius DHNEO by PEG-mediated protoplast transformation
Purification: by cobalt-immobilized affinity chromatography
Names used: RmbB; TDP-D-glucose 4,6-dehydratase

Parakkottil Chothi, M.; Duncan, G.; Armirotti, A.; Abergel, C.; Gurnon, J.; Van Etten, J.; Bernardi, C.; Damonte, G.; Tonetti, M. Identification of an L-rhamnose synthetic pathway in two nucleocytoplasmic large DNA viruses (2010), J. Virol., 84, 8829-8838.
Organisms: Acanthamoeba polyphaga Mimivirus, Acanthocystis turfacea chlorella virus 1
Protein: E3VXL5 (gene L780) [Acanthamoeba polyphaga Mimivirus]; Z544R (A7K9F4) [Acanthocystis turfacea chlorella virus 1]
Substrates and products: UDP-D-glucose -> UDP-4-dehydro-6-deoxy-D-glucose + H2O [Acanthamoeba polyphaga Mimivirus, Acanthocystis turfacea chlorella virus 1]
Cofactors: NADH (specific) [Acanthamoeba polyphaga Mimivirus, Acanthocystis turfacea chlorella virus 1]
Metals and ions: divalent metal ions do not alter activity [Acanthamoeba polyphaga Mimivirus, Acanthocystis turfacea chlorella virus 1]
Subunits: dimer (x * 39000, SDS-PAGE) [Acanthocystis turfacea chlorella virus 1]; monomer or dimer (x * 33000, SDS-PAGE) [Acanthamoeba polyphaga Mimivirus]
Molecular weight: 33000 Da (x * 33000, SDS-PAGE) [Acanthamoeba polyphaga Mimivirus]; 39000 Da (x * 39000, SDS-PAGE) [Acanthocystis turfacea chlorella virus 1]; 47000 Da (gel filtration) [Acanthamoeba polyphaga Mimivirus]; 75000 Da (gel filtration) [Acanthocystis turfacea chlorella virus 1]
pH optimum: 7.5 [Acanthocystis turfacea chlorella virus 1]; 7.5-8.5 [Acanthamoeba polyphaga Mimivirus]
Thermal stability: 42 °C (stable for 30 min) [Acanthamoeba polyphaga Mimivirus, Acanthocystis turfacea chlorella virus 1]
Cloning: gene L780, transcription profiling of UGER, phylogenetic analysis [Acanthamoeba polyphaga Mimivirus]; gene Z544R, transcription profiling of UGER, phylogenetic analysis [Acanthocystis turfacea chlorella virus 1]
Names used: UDP-D-glucose 4,6-dehydratase [Acanthamoeba polyphaga Mimivirus, Acanthocystis turfacea chlorella virus 1]; Ugd [Acanthamoeba polyphaga Mimivirus, Acanthocystis turfacea chlorella virus 1]

Chen, F.; Lin, L.; Wang, L.; Tan, Y.; Zhou, H.; Wang, Y.; Wang, Y.; He, W. Distribution of dTDP-glucose-4,6-dehydratase gene and diversity of potential glycosylated natural products in marine sediment-derived bacteria (2011), Appl. Microbiol. Biotechnol., 90, 1347-1359.
Organisms: Bacillus sp. (in: Bacteria), Bacillus sp. (in: Bacteria) 5187, Dietzia sp. 3149, Dietzia sp. DQ12-45-1b 3149, Ensifer sp. AS08, Ensifer sp. AS08 448, Filomicrobium sp. 454, Glycomyces sp. 3338, Micromonospora sp., Micromonospora sp. 114, Micromonospora sp. 282, Micromonospora sp. 3113, Micromonospora sp. 3134, Micromonospora sp. 3137, Micromonospora sp. 3191, Micromonospora sp. 3372-2, Micromonospora sp. 3387, Micromonospora sp. 3437-1, Micromonospora sp. 5297, Nocardia sp., Nocardia sp. 5314, Prauseria sp. 3425, Pseudomonas sp., Pseudomonas sp. 5302, Rhodococcus sp., Rhodococcus sp. 3376-1, Rhodospirillaceae bacterium 5305, Saccharothrix sp. 5133, Shimazuella sp. 3435, Streptomyces sp., Streptomyces sp. 3127, Streptomyces sp. 3419, Streptomyces sp. 5175, Streptomyces sp. 5191, Streptomyces sp. 5311, Streptomyces sp. 5320, Streptomyces sp. 568, Streptomyces sp. SCC 2136, Streptosporangium sp., Streptosporangium sp. 5322, Verrucosispora sp. 3133
Natural substrates and products: dTDP-alpha-D-glucose -> dTDP-4-dehydro-6-deoxy-alpha-D-glucose + H2O [Pseudomonas sp., Bacillus sp. (in: Bacteria), Nocardia sp., Rhodococcus sp., Streptomyces sp., Micromonospora sp., Streptosporangium sp., Shimazuella sp. 3435, Rhodospirillaceae bacterium 5305, Glycomyces sp. 3338, Verrucosispora sp. 3133, Filomicrobium sp. 454, Prauseria sp. 3425, Saccharothrix sp. 5133, Ensifer sp. AS08, Dietzia sp. 3149, Streptosporangium sp. 5322, Micromonospora sp. 3437-1, Micromonospora sp. 3387, Micromonospora sp. 3372-2, Streptomyces sp. 5320, Streptomyces sp. 5311, Streptomyces sp. 3419, Micromonospora sp. 114, Micromonospora sp. 5297, Ensifer sp. AS08 448, Micromonospora sp. 282, Rhodococcus sp. 3376-1, Streptomyces sp. 3127, Streptomyces sp. 5191, Dietzia sp. DQ12-45-1b 3149, Streptomyces sp. SCC 2136, Micromonospora sp. 3134, Micromonospora sp. 3137, Micromonospora sp. 3113, Micromonospora sp. 3191, Streptomyces sp. 5175, Streptomyces sp. 568, Nocardia sp. 5314, Pseudomonas sp. 5302, Bacillus sp. (in: Bacteria) 5187]
Names used: dTDP-glucose-4,6-dehydratase [Pseudomonas sp., Bacillus sp. (in: Bacteria), Nocardia sp., Rhodococcus sp., Streptomyces sp., Micromonospora sp., Streptosporangium sp., Shimazuella sp. 3435, Rhodospirillaceae bacterium 5305, Glycomyces sp. 3338, Verrucosispora sp. 3133, Filomicrobium sp. 454, Prauseria sp. 3425, Saccharothrix sp. 5133, Ensifer sp. AS08, Dietzia sp. 3149]; dTGD [Pseudomonas sp., Bacillus sp. (in: Bacteria), Nocardia sp., Rhodococcus sp., Streptomyces sp., Micromonospora sp., Streptosporangium sp., Shimazuella sp. 3435, Rhodospirillaceae bacterium 5305, Glycomyces sp. 3338, Verrucosispora sp. 3133, Filomicrobium sp. 454, Prauseria sp. 3425, Saccharothrix sp. 5133, Ensifer sp. AS08, Dietzia sp. 3149]

Wu, C.; Tan, Y.; Gan, M.; Wang, Y.; Guan, Y.; Hu, X.; Zhou, H.; Shang, X.; You, X.; Yang, Z.; Xiao, C. Identification of elaiophylin derivatives from the marine-derived actinomycete Streptomyces sp. 7-145 using PCR-based screening (2013), J. Nat. Prod., 76, 2153-2157.
Organisms: Streptomyces sp., Streptomyces sp. 7-145
Natural substrates and products: dTDP-alpha-D-glucose -> dTDP-4-dehydro-6-deoxy-alpha-D-glucose + H2O [Streptomyces sp., Streptomyces sp. 7-145]
Names used: dTDP-glucose-4,6-dehydratase [Streptomyces sp.]; dTGD [Streptomyces sp.]

Shi, X.; Sha, S.; Liu, L.; Li, X.; Ma, Y. A 96-well microtiter plate assay for high-throughput screening of Mycobacterium tuberculosis dTDP-D-glucose 4,6-dehydratase inhibitors (2016), Anal. Biochem., 498, 53-58 .
Organisms: Mycobacterium tuberculosis, Mycobacterium tuberculosis H37Rv
Protein: rmlB (P9WN65) [Mycobacterium tuberculosis, Mycobacterium tuberculosis H37Rv]
Substrates and products: dTDP-alpha-D-glucose -> dTDP-4-dehydro-6-deoxy-alpha-D-glucose + H2O [Mycobacterium tuberculosis, Mycobacterium tuberculosis H37Rv]
Metals and ions: Mg2+ (metal ion is not required for RmlB enzymatic reaction. Stimulated by Mg2+ at the low concentration (0.1 mM) but shows different levels of inhibition by increased Mg2+ concentration) [Mycobacterium tuberculosis]
Activators (+): NAD+ (during RmlB enzyme turnover, NAD+ extracts a hydride from the C40 atom of dTDP-D-glucose and forms NADH. After the elimination of water, the hydride is then returned to the C60 atom of dTDP-4-dehydro-5,6-glucosene intermediate and NADH regenerates NAD+. The optimal concentration of NAD+ is between 0.01 mM and 0.02 mM) [Mycobacterium tuberculosis]
Inhibitors (-): Ca2+ (0.5 mM, about 50% loss of activity) [Mycobacterium tuberculosis]; dTDP (competitive inhibitor) [Mycobacterium tuberculosis]; dTTP (competitive inhibitor) [Mycobacterium tuberculosis]; K+ (1 mM, about 10% loss of activity) [Mycobacterium tuberculosis]; Mg2+ (0.5 mM, about 30% loss of activity) [Mycobacterium tuberculosis]; Mn2+ (0.2 mM, about 50% loss of activity) [Mycobacterium tuberculosis]; Na+ (1 mM, about 25% loss of activity) [Mycobacterium tuberculosis]
Ki: 0.00267 mM for dTDP (pH 7.5, 30°C) [Mycobacterium tuberculosis]; 0.00567 mM for dTTP (pH 7.5, 30°C) [Mycobacterium tuberculosis]
IC50: 0.006 mM for dTDP (pH 7.5, 30°C) [Mycobacterium tuberculosis]; 0.032 mM for dTTP (pH 7.5, 30°C) [Mycobacterium tuberculosis]
KM: 0.05 mM for dTDP-alpha-D-glucose (pH 7.5, 30°C) [Mycobacterium tuberculosis]
kcat: 466.6 s-1 for dTDP-alpha-D-glucose (pH 7.5, 30°C) [Mycobacterium tuberculosis]
Function: metabolism (the enzyme is involved in biosynthesis of dTDP-L-rhamnose, which is a sugar donor to the synthesis of the cell wall linker, D-N-acetylglucosamine-L-rhamnose) [Mycobacterium tuberculosis]
Molecular weight: 39000 Da (SDS-PAGE) [Mycobacterium tuberculosis]
pH optimum: 7.5 (Hepes buffer) [Mycobacterium tuberculosis]
pH range: 6.5-8.5 (pH 6.5: about 45% of maximal activity, pH 8.5: about 45% of maximal activity, HEPES buffer) [Mycobacterium tuberculosis]
Temperature optimum: 30 °C [Mycobacterium tuberculosis]
Temperature range: 26-60 °C (25°C: about 55% of maximal activity, 60°C: about 40% of maximal activity) [Mycobacterium tuberculosis]
Cloning: expression in Escherichia coli BL21(DE3) [Mycobacterium tuberculosis]
Application: analysis (an absorbance-based microtiter plate assay is developed for RmlB activity. It can be used for high-throughput screening of RmlB inhibitors) [Mycobacterium tuberculosis]; pharmacology (the enzyme is essential to mycobacterial growth and is not found in humans, therefore, it is a potential target for developing new anti-tuberculosis drugs) [Mycobacterium tuberculosis]
Names used: RmlB [Mycobacterium tuberculosis]

Feng, L.; Shou, Q.; Butcher, R.A. Identification of a dTDP-rhamnose biosynthetic pathway that oscillates with the molting cycle in Caenorhabditis elegans (2016), Biochem. J., 473, 1507-1521 .
Organisms: Caenorhabditis elegans
Protein: bus-5 (Q20697)
Natural substrates and products: dTDP-alpha-D-glucose -> dTDP-4-dehydro-6-deoxy-alpha-D-glucose + H2O
Substrates and products: dTDP-alpha-D-glucose -> dTDP-4-dehydro-6-deoxy-alpha-D-glucose + H2O (the enzyme is specifically active toward dTDP-Glc, showing little, if any, activity toward UDP-Glc and no activity toward other potential NDP-glucose substrates or toward several NDP-sugars that are abundant in Caenorhabditis elegans (e.g. GDP-Man, UDP-GlcNAc and UDPGal))
Function: metabolism (the enzyme is involved in the dTDP-rhamnose biosynthetic pathway)
Cloning: expression in Eschericha coli BL21(DE3)
Names used: rml-2

Li, Z.Z.; Riegert, A.S.; Goneau, M.F.; Cunningham, A.M.; Vinogradov, E.; Li, J.; Schoenhofen, I.C.; Thoden, J.B.; Holden, H.M.; Gilbert, M. Characterization of the dTDP-Fuc3N and dTDP-Qui3N biosynthetic pathways in Campylobacter jejuni 81116 (2017), Glycobiology, 27, 358-369 .
Organisms: Campylobacter jejuni
Protein: rlmB (Q6EB26)
Natural substrates and products: dTDP-alpha-D-glucose -> dTDP-4-dehydro-6-deoxy-alpha-D-glucose + H2O (the enzyme is involved in the biosynthesis of the dTDP-3-amino-3,6-dideoxy-D-galactose and dTDP-3-amino-3,6-dideoxy-D-glucose)
Substrates and products: dTDP-alpha-D-glucose -> dTDP-4-dehydro-6-deoxy-alpha-D-glucose + H2O
Function: metabolism (the enzyme is involved in the biosynthesis of the dTDP-3-amino-3,6-dideoxy-D-galactose and dTDP-3-amino-3,6-dideoxy-D-glucose)
pH optimum: 7.5 (assay at)
Temperature optimum: 37 °C (assay at)
Cloning: expressed in Escherichia coli
Names used: RmlB; thymidine diphosphate-glucose 4,6-dehydratase

Ma, G.; Dong, L.; Liu, Y. Insights into the catalytic mechanism of dTDP-glucose 4,6-dehydratase from quantum mechanics/molecular mechanics simulations (2014), RSC Adv., 4, 35449-35458 .
Organisms: Streptomyces venezuelae
Protein: desIV (Q9ZGH3)
Natural substrates and products: dTDP-alpha-D-glucose -> dTDP-4-dehydro-6-deoxy-alpha-D-glucose + H2O
Substrates and products: dTDP-alpha-D-glucose -> dTDP-4-dehydro-6-deoxy-alpha-D-glucose + H2O (QM/MM investigation of the detailed mechanism of dTDP-glucose 4,6-dehydratase. The computational results demonstrate that the whole catalytic reaction contains four enzymatic elementary steps and one nonenzymatic enol-keto tautomerisation step. In the oxidation step, the NAD+ abstracts the hydride from glycosyl C4 and a conserved tyrosine residue removes a proton from the glycosyl C4-hydroxyl group. This oxidation step proceeds through a concerted asynchronous mechanism with a calculated free energy barrier of 21.1 kcal/mol, in which the hydride transfer lags behind the proton transfer. Different from the proposal based on experiments that the dehydration follows a concerted mechanism. The QM/MM calculation results show that the elimination of water is stepwise, in which two highly conserved residues are involved. Glu129 firstly deprotonates the glycosyl C5 and subsequently Asp128 protonates the leaving C6-hydroxyl group to give a water molecule and dTDP-4-dehydroglucose-5,6-ene intermediate. In the reduction step, NADH returns the hydride back to glycosyl C6 and the phenolic hydroxyl of Tyr151 spontaneously denotes its proton to C4-keto group, forming an enol)